Pathway figure: New Kid on the Block: HLA-C, a Key Regulator of Natural Killer Cells in Viral Immunity
Paper: The New Kid on the Block: HLA-C, a Key Regulator of Natural Killer Cells in Viral Immunity. Sarah Vollmers, et al. Cells. 2021 Nov;10(11):3108. PMC8620871, F2

Caption: Protein synthesis pathway of HLA-C. Transcription of HLA-C is regulated through various transcription factors in the promoter region. Once the HLA-C mRNA is translated, the generated polypeptide undergoes proper folding, assembly and peptide loading. Translation of the HLA-C mRNA is regulated by micro-RNA-148 (miR148), which binds to the 3’ untranslated region. The assembly of the HLA-C heavy α-chain with β2m and a peptide is facilitated by a multi-subunit complex, composed of Cnx (calnexin), TAP (transporter associated with antigen processing), Tpn (type I transmembrane glycoprotein tapasin), the thiol oxidoreductase ERp57 and Crt (calreticulin). The HLA complex is loaded with high-affinity peptides that are generated by proteasome-mediated protein degradation in the cytosol. Peptides are transported into the ER and loaded onto the peptide binding grove. After peptide loading, the mature HLA-C:peptide complex dissociates from the multiprotein complex and is transported to the Golgi apparatus and then to the cell surface. Only HLA-C molecules with high-affinity peptides are transported to the cell surface to present the peptide to immune cells: Created with BioRender.com.
